Jmy (MGI:MGI:1913096)
GO-CAM causal activity model. Organism: Mus musculus.

Annotated activities:
- Jmy acts causally upstream of or within regulation of transcription by RNA polymerase II [direct assay: PMID 10518217]
- Jmy acts causally upstream of or within intrinsic apoptotic signaling pathway by p53 class mediator [direct assay: PMID 10518217]
- Jmy has transcription coactivator activity [direct assay: PMID 10518217]